Relations of Homo sapiens SCN5A in Comparative Toxicogenomics Database, through Pathway Commons
Pathway Commons computed the links between genes from records about chemicals. Many just mean that two genes share a chemical or a treatment in the cited papers.

SCN5A has its state changed by SLC10A1 [PMID 27129696, 32209977].
SCN5A is affected by 9-phenanthrol [PMID 30153324]; Aflatoxin B2 alpha [PMID 30157460]; Cisapride [PMID 16301357]; Resveratrol [PMID 23557933]; all-trans-retinoic acid [PMID 23284745]; benzo[a]pyrene [PMID 27901495]; bisphenol A; brompheniramine [PMID 17010640]; butanal [PMID 26079696]; cannabidiol [PMID 30219789]; chloroform [PMID 22024336]; crizotinib [PMID 23707608]; daunorubicin [PMID 26537877, 28940058]; diclofenac [PMID 33617802]; doxorubicin [PMID 19915844, 26537877, 28940058, 29803840]; ezogabine [PMID 28641963]; fluorescein 5-isothiocyanate; fluvoxamine [PMID 19875396]; ibogaine [PMID 23707769]; icajine; limonene [PMID 29306026]; lithium chloride [PMID 16144991]; meloxicam [PMID 33617802]; mexiletine; mitoxantrone [PMID 26537877, 28940058].
SCN5A is affected by nefazodone [PMID 26821276]; nimesulide [PMID 33617802]; pentanal [PMID 26079696]; piroxicam [PMID 33617802]; quercetin [PMID 19207037]; ranolazine [PMID 29306026]; sodium arsenite [PMID 21776218]; strychnine; sunitinib [PMID 21906609, 23707608]; telmisartan [PMID 29306026]; tris(2-butoxyethyl) phosphate [PMID 29024780]; valproic acid [PMID 25979313].